Polypeptide chain elongation in Baumannia cicadellinicola subsp. Homalodisca coagulata

Class: Protein biosynthesis

Member: Elongation factor P, gene efp (BCI_0589), UniProt Q1LSP7
  Location: Cytoplasm
  Function: Involved in peptide bond synthesis. Alleviates ribosome stalling that occurs when 3 or more consecutive Pro residues or the sequence PPG is present in a protein, possibly by augmenting the peptidyl transferase activity of the ribosome. Modification of Lys-34 is required for alleviation.
  Evidence for the pathway: by sequence model
